EC 3.4.21.106: hepsin

Class: Hydrolases (EC 3.-.-.-) > Acting on peptide bonds (peptidases) (EC 3.4.-.-) > Serine endopeptidases (EC 3.4.21.-)
Reaction catalysed:
- Cleavage after basic amino-acid residues, with Arg strongly preferred to Lys
Comments:
- This type-II membrane-associated serine peptidase has been implicated in cell growth and development.
- The enzyme has been shown to activate blood coagulation factor VII by cleavage of the 152-Arg-|-Ile-153 peptide bound in BHK cells, thus indicating a possible role in the initiation of blood coagulation.
- There is no cleavage after aromatic or aliphatic residues.
- The occupancy of the S2 site is an absolute requirement for catalysis and a basic residue at that site is preferred to an aliphatic residue.
- The nature of the residue at S3 also affects hydrolysis, with Gln being much more favorable than Ala.
- Belongs to peptidase family S1A.

Swiss-Prot proteins (4 in 4 organisms):
- Homo sapiens (Human): HPN (P05981)
- Mus musculus (Mouse): Hpn (O35453)
- Pongo abelii (Sumatran orangutan) (Pongo pygmaeus abelii): HPN (Q5R5E8)
- Rattus norvegicus (Rat): Hpn (Q05511)
